Hyaluronan-NAc-glucosaminide (cpd27262) in ModelSEED biochemistry

formula C8H14NO6R, charge 0; SMILES *O[C@H]1O[C@H](CO)[C@@H](O)[C@H](O)[C@H]1NC(C)=O

Synonyms: N-acetyl-a-D-glucosaminide-[hyaluronan]; N-acetyl-alpha-D-glucosaminyl-(1->4)-beta-D-glucuronosyl-[hyaluronan]; N-acetyl-alpha-D-glucosaminyl-[hyaluronan]

MetaCyc Hyaluronan-NAc-glucosaminide

Formed in:
- UDP-N-acetylglucosamine + Hyaluronan-glucuronate-terminal <=> UDP + Hyaluronan-NAc-glucosaminide (rxn22002, EC 2.4.1.212)
Consumed in:
- UDPglucuronate + Hyaluronan-NAc-glucosaminide <=> UDP + Hyaluronan-glucuronate-terminal (rxn17565, EC 2.4.1.212)